SynGO synapse annotation of Vamp2
Organism: Rattus norvegicus
Type: Gene Ontology causal activity model
Rationale: In this paper, highly purified synaptic vesicles were isolated from the rat brain. The protein composition of purified vesicles was analyzed by mass spectrometry (MS). Vamp2 was identified as a synaptic vesicle protein.. Experimental description: Synaptic vesicles were purified from rat brain, as described in detail in previous publications (Nagy et al., 1976; Huttner et al., 1983) (see also Figure S1).
Gene products: Vamp2

Annotated activities:
1. activity of Vamp2 [PMID 17110340]
   occurs in: synaptic vesicle membrane (part of brain) [PMID 17110340]